# (Alginate)n
KEGG compound C01768
Also called: (Alginate)n+1; Alginate; Alginic acid

## Properties
* Formula: (C6H8O6)n

## Reactions
* GDP-D-mannuronate + (Alginate)n <=> GDP + (Alginate)n (R03129, EC 2.4.1.33)
* (Alginate)n <=> Oligouronide with 4-deoxy-alpha-L-erythro-hex-4-enopyranuronosyl group (R03706, EC 4.2.2.11, 4.2.2.3)
* (beta-D-Mannuronate)n <=> (Alginate)n (R08693, EC 5.1.3.37)

## Pathways
* Fructose and mannose metabolism (map00051)
* Metabolic pathways (map01100)

## Comment
* Same as: D02324 G00316 G07287 G07471 G08476 G10593

## Cross-references
* CAS: 9005-32-7
* PubChem: 4901
* NIKKAJI: J209.118F
